CCR3: innate immunity interactions
Curated in InnateDB. Organism: Homo sapiens.

CCL11 physically associates with CCR3 (physical association; CCL11 DNA). competition binding, PMID 16102831
CCL24 physically associates with CCR3 (physical association). competition binding, PMID 16102831
CCL24 physically associates with CCR3 (physical association). competition binding, eosinophil, PMID 9365122; nuclear magnetic resonance, PMID 10913244
CCL26 physically associates with CCR3 (physical association). competition binding, PMID 16102831
CCL26 physically associates with CCR3 (physical association). competition binding, precursor B cell, PMID 10488147
GATA1 physically associates with CCR3 gene (physical association). chromatin immunoprecipitation assay, lymphocyte, chronic myeloid leukemia cell line, PMID 23636060
GATA2 physically associates with CCR3 gene (physical association). chromatin immunoprecipitation assay, T cell, T-lymphocyte cell line, PMID 23636060
GATA3 physically associates with CCR3 gene (physical association). chromatin immunoprecipitation assay, T cell, T-lymphocyte cell line, PMID 23636060
GATA3 physically associates with the CCR3 gene (physical association). chromatin immunoprecipitation assay, T-helper 1 cell, peripheral blood, PMID 23232398
GATA3 physically associates with the CCR3 gene (physical association). chromatin immunoprecipitation assay, T-helper 2 cell, peripheral blood, PMID 23232398
TBX21 (T-bet) physically associates with the CCR3 gene (physical association). chromatin immunoprecipitation assay, T-helper 1 cell, peripheral blood, PMID 23232398